LMOD2 (Homo sapiens): relations recorded in Comparative Toxicogenomics Database
Gene-to-gene relations here were derived automatically, often by joining two papers through a shared chemical. They need not mean that one gene acts on the other.

LMOD2 has its expression controlled by NOG [PMID 27188386].
LMOD2 is affected by Arsenic [PMID 25304211]; benzatropine [PMID 34122009]; benzo[a]pyrene [PMID 27901495]; clozapine [PMID 34122009]; dorsomorphin [PMID 27188386]; doxorubicin [PMID 29803840]; ethanol [PMID 31059573]; sunitinib [PMID 31533062]; triclosan [PMID 30510588]; valproic acid [PMID 23179753, 25979313, 26272509, 27188386, 28001369].